UDP-D-galactose + nLc7Cer <=> UDP + nLc8Cer
KEGG reaction R06097

[Equation]
UDP-D-galactose + nLc7Cer <=> UDP + nLc8Cer

[Pathways]
* Glycosphingolipid biosynthesis - lacto and neolacto series (map00601)

[Enzymes]
* (EC 2.4.1.-)
